pathway: Polyketide sugar unit biosynthesis

ModelSEED model template for mycobacteria. Each reaction is followed by the functional roles that bring it into a model.

NADP + dTDP-6-deoxy-L-talose <=> NADPH + H+ + dTDP-4-oxo-L-rhamnose (rxn02002; conditional)
  requires: dTDP-6-deoxy-L-talose 4-dehydrogenase (EC 1.1.1.134)
2 S-Adenosyl-L-methionine + dTDP-3-amino-3,4,6-trideoxy-alpha-D-glucose <=> 2 S-Adenosyl-homocysteine + 2 H+ + dTDP-alpha-D-desosamine (rxn03814; conditional)
NADP + dTDP-D-fucose <=> NADPH + H+ + dTDP-4-oxo-6-deoxy-D-glucose (rxn03957; conditional)
  requires: dTDP-4-dehydro-6-deoxyglucose reductase (EC 1.1.1.266)
dTDP-4-oxo-6-deoxy-D-glucose <=> dTDP-3-oxo-6-deoxy-alpha-D-glucose (rxn03806; conditional)
dTDP-4-amino-4,6-dideoxy-D-glucose <=> NH3 + dTDP-3-oxo-4,6-dideoxy-D-glucose (rxn14293; conditional)
L-Glutamate + dTDP-3-oxo-4,6-dideoxy-D-glucose <=> 2-Oxoglutarate + dTDP-3-amino-3,4,6-trideoxy-D-glucose (rxn04288; conditional)
2-Oxoglutarate + dTDP-4-amino-4,6-dideoxy-D-glucose <=> L-Glutamate + dTDP-4-oxo-6-deoxy-D-glucose (rxn01999; conditional)
  requires: Lipopolysaccharide biosynthesis protein RffA
L-Glutamate + dTDP-3-oxo-6-deoxy-D-glucose <=> 2-Oxoglutarate + dTDP-3-amino-3,6-dideoxy-D-glucose (rxn04285; conditional)
  requires: dTDP-3-amino-3,6-dideoxy-alpha-D-glucopyranose transaminase (EC 2.6.1.89)
2 S-Adenosyl-L-methionine + dTDP-3-amino-3,6-dideoxy-D-glucose <=> 2 S-Adenosyl-homocysteine + 2 H+ + dTDP-D-mycaminose (rxn04301; conditional)
dTDP-D-angolosamine => dTDP-2,6-dideoxy-D-kanosamine (rxn15870; gapfilling)
dTDP-2,6-dideoxy-D-kanosamine => dTDP-3-oxo-2,6-dideoxy-D-glucose (rxn15869; gapfilling)
dTDP-3-oxo-2,6-dideoxy-D-glucose => 2 H+ + dTDP 1-ester with (6R)-5,6-dihydro-4-hydroxy-6-methyl-5-oxo-2H-pyran (rxn15868; gapfilling)
NADPH + H+ + dTDP 1-ester with (6R)-5,6-dihydro-4-hydroxy-6-methyl-5-oxo-2H-pyran <=> NADP + dTDP-4-oxo-2,6-dideoxy-D-allose (rxn04291; gapfilling)
dTDP-4-oxo-2,6-dideoxy-D-allose <=> dTDP-4-oxo-2,6-dideoxy-L-mannose (rxn04295; gapfilling)
NADPH + H+ + dTDP-4-oxo-2,6-dideoxy-L-mannose <=> NADP + dTDP-L-olivose (rxn04296; gapfilling)
S-Adenosyl-L-methionine + dTDP-L-olivose <=> S-Adenosyl-homocysteine + H+ + dTDP-L-oleandrose (rxn04294; gapfilling)
dTDP-4-oxo-2,3,6-trideoxy-D-glucose => dTDP-4-oxo-2,6-dideoxy-alpha-D-glucose (rxn15871; gapfilling)
NADP + dTDP-rhamnose <=> NADPH + H+ + dTDP-4-oxo-6-deoxy-D-glucose (rxn15874; gapfilling)
dTDP-4-oxo-6-deoxy-D-glucose <=> H2O + dTDP 1-ester with (6R)-5,6-dihydro-4-hydroxy-6-methyl-5-oxo-2H-pyran (rxn04290; gapfilling)
NADPH + H+ + dTDP 1-ester with (6R)-5,6-dihydro-4-hydroxy-6-methyl-5-oxo-2H-pyran <=> NADP + dTDP-4-oxo-2,6-dideoxy-D-glucose (rxn04292; gapfilling)
S-Adenosyl-L-methionine + dTDP-4-oxo-2,6-dideoxy-L-mannose <=> S-Adenosyl-homocysteine + H+ + dTDP-3-methyl-4-oxo-2,6-dideoxy-L-glucose (rxn04297; conditional)
NADPH + H+ + dTDP-3-methyl-4-oxo-2,6-dideoxy-L-glucose <=> NADP + dTDP-L-mycarose (rxn04298; gapfilling)
dTDP-4-oxo-6-deoxy-D-glucose <=> dTDP-4-oxo-6-deoxy-D-allose (rxn04299; conditional)
dTDP 1-ester with (6R)-5,6-dihydro-4-hydroxy-6-methyl-5-oxo-2H-pyran <=> dTDP 1-ester with (6S)-5,6-dihydro-4-hydroxy-6-methyl-5-oxo-2H-pyran (rxn04302; gapfilling)
dTDP-4-oxo-2,6-dideoxy-L-mannose <=> dTDP 1-ester with 2,6-dideoxy-L-erythro-hexopyranos-3-ulose (rxn14295; conditional)
NADPH + H+ + dTDP-3-methyl-4-oxo-2,6-dideoxy-L-glucose <=> NADP + dTDP-beta-L-mycarose (rxn14389; gapfilling)
dTDP-4-oxo-2,6-dideoxy-L-mannose => 2 H+ + dTDP 1-ester with (6S)-5,6-dihydro-4-hydroxy-6-methyl-5-oxo-2H-pyran (rxn15758; gapfilling)
L-Glutamate + dTDP-4-oxo-2,3,6-trideoxy-D-glucose <=> 2-Oxoglutarate + dTDP-4-amino-2,3,4,6-tetradeoxy-D-glucose (rxn15872; gapfilling)
2 S-Adenosyl-L-methionine + dTDP-4-amino-2,3,4,6-tetradeoxy-D-glucose => 2 S-Adenosyl-homocysteine + 2 H+ + dTDP-D-forosamine (rxn15873; gapfilling)